Understanding the cross-connection between PDGF/PGDFR signaling with other cellular signaling pathways in cancer progression, has further exhibited adequate consequences in DFSP treatment (Pandey et al., 2023)
Molecular pathways and therapeutic strategies in dermatofibrosarcoma protuberans (DFSP): unravelling the tumor’s genetic landscape. Harpreet Singh, et al. EXCLI J. 2024;23(NA). PMC11231459, F4

Automatic matches of the figure's words to Mus musculus gene names (unchecked): Pten, Myc, Stat1
